# SARS-CoV-2 NSP10-NSP16 2'-O-methyltransferase complex
Organism: Severe acute respiratory syndrome coronavirus 2
Complex Portal accession: CPX-5688
Also called: SARS-CoV-2 NSP16/NSP10 complex
Assembly: Heterodimer

2'-O-methyltransferase complex of the SARS-CoV-2 coronavirus which mediates mRNA cap 2'-O-ribose methylation to the 5'-cap structure of viral mRNAs. using S-adenosyl-L-methionine (SAM, CHEBI:15414) as the methyl donor. The cap structure is essential for efficient splicing, nuclear export, translation and mRNA stability.

Properties: NSP10 forms a homododecamer in isolation.

Gene Ontology: 7-methylguanosine mRNA capping (GO:0006370); RNA binding (GO:0003723); mRNA cap methyltransferase complex (GO:0031533); S-adenosyl-L-methionine binding (GO:1904047); mRNA (nucleoside-2'-O-)-methyltransferase activity (GO:0004483)

Components:
1. rep processed chain (Replicase polyprotein 1ab, UniProt P0DTD1-PRO_0000449628), 1 copy
2. rep processed chain (Replicase polyprotein 1ab, UniProt P0DTD1-PRO_0000449633), 1 copy

Disease: Severe acute respiratory syndrome (SARS) [EFO:0000694]: A viral respiratory infection caused by the SARS coronavirus. It is transmitted through close person-to-person contact. It is manifested with high fever, headache, dry cough and myalgias. It may progress to pneumonia and cause death.
EC: 2.1.1.
Reactome: R-COV-9694416
PDB structures: 6wjt, 7jib, 6w4h, 6w61, 6w75, 6wkq, 6xkm, 7bq7, 6wks, 6wq3, 7c2i, 7c2j, 7jpe, 7jhe, 6wrz, 6wvn, 6yz1, 7jyy, 7jz0, 7koa, 7l6t, 7l6r, 7lw4, 7lw3
Evidence: physical interaction evidence used in manual assertion (ECO:0000353); intact:EBI-25766846
References: PMID 32015508, PMID 31987001, PMID 32994211